MED30 (mediator complex subunit 30)
Homo sapiens, CollecTRI2

Regulator class: transcription cofactor
Content: signed links from curated resources and from text mining of abstracts (ExTRI2); counts in brackets are statements of an increase or a decrease

Targets with no sign in the literature, given a positive sign by the database's default rules (1):
- TP53 (tumor protein p53): ExTRI2; PMID 32705436
